Dehydrodolichyl diphosphate synthase complex
Organism: Homo sapiens
Complex Portal accession: CPX-6701
Also called: Cis-PTase complex; NgBR-DHDDS complex; Cis-IPTase complex; DDS complex; Cis-prenyltransferase complex
Assembly: Heterotetramer

A cis-prenyltransferase which catalyzes the rate-limiting step in the synthesis of glycosyl carrier lipids required for protein glycosylation in the lumen of endoplasmic reticulum. Essential for the synthesis of dolichol phosphate (CHEBI:23875), an indispensable lipid carrier for protein N-glycosylation, O-mannosylation, C-mannosylation, and GPI-anchor formation, catalyzing the formation of its precursor dehydrodolichyl diphosphate (ditrans,polycis-polyprenyl diphosphate(3-), CHEBI:136960), a long-chain isoprenoid, by chain elongation of farnesyl diphosphate (CHEBI:175763) via multiple condensations with isopentenyl pyrophosphate (CHEBI:128769).

Properties: The DHDDS-NUS1 heterodimer is formed through a large interaction interface with the C-terminus of NUS1 which contributes to enzymatic activity through its C-terminal -RXG- motif, extending across the dimerization interface. The heterotetrameric assembly is formed via a dimer-of-heterodimers mechanism, mainly through homotypic interface formation between the C-terminal helix-turn-helix motifs of DHDDS, and interaction between this motif and the NUS1 protein in the adjoining heterodimer. NUS1 lacks catalytic activity due to an absence of substrate binding sites.

Gene Ontology: dehydrodolichyl diphosphate synthase complex (GO:1904423); endoplasmic reticulum membrane (GO:0005789); dolichyl diphosphate biosynthetic process (GO:0006489); dehydrodolichyl diphosphate synthase activity (GO:0045547)

Components:
1. magnesium(2+) (CHEBI:18420), 2 copies
2. DHDDS (Dehydrodolichyl diphosphate synthase complex subunit DHDDS, UniProt Q86SQ9), 2 copies
3. NUS1 (Dehydrodolichyl diphosphate synthase complex subunit NUS1, UniProt Q96E22), 2 copies

Disease: Retinitis pigmentosa (RP) [MONDO:0019200]: an inherited retinal dystrophy leading to progressive loss of the photoreceptors and retinal pigment epithelium and resulting in blindness usually after several decades.; Congenital disorder of glycosylation type I [EFO:0005545]: A congenital disorder of glycosylation involve disrupted synthesis of the lipid-linked oligosaccharide precursor.; Developmental delay and seizures with or without movement abnormalities (DEDSM) [MONDO:0044326]: a neurodevelopmental disorder characterized by global developmental delay, variable intellectual disability, and early-onset seizures with a myoclonic component. Most patients have delayed motor development and show abnormal movements, including ataxia, dystonia, and tremor.; Global developmental delay - neuro-ophthalmological abnormalities - seizures - intellectual disability syndrome [MONDO:0024252]: a form of mental retardation, a disorder characterized by significantly below average general intellectual functioning associated with impairments in adaptive behavior and manifested during the developmental period. MRD55 patients suffer from seizures appearing during the first years of life.
EC: 2.5.1.87
Rhea reactions: RHEA:53008
Reactome: R-HSA-6806947
PDB structures: 6Z1N, 6w2l
hu.MAP: huMAP3_04340.1
Evidence: physical interaction evidence used in manual assertion (ECO:0000353); intact:EBI-26971622
References: PMID 32817466, PMID 25066056, PMID 33077723